E2F6 (Homo sapiens): relations recorded in PhosphoSitePlus

E2F6 has its phosphorylation controlled by CHEK1 [PMID 23954429, 27160911].